Necab3 (MGI:MGI:1861721)
GO-CAM causal activity model. Organism: Mus musculus.

Annotated activities:
- Necab3 acts causally upstream of or within protein metabolic process [PMID 10833507]
- Necab3 has protein binding; input Nek2 [PMID 14697346]
- Necab3 has protein binding; input Apba2 [PMID 10833507]
Other statements:
- Necab3 (located in Golgi cis cisterna) [PMID 10833507]
- Necab3 (located in endoplasmic reticulum) [PMID 14697346]